Left side:
- (5Z,8Z,11Z,14Z,17Z)-eicosapentaenoate [all-cis-5,8,11,14,17-icosapentaenoate]: CHEBI:58562; formula C20H29O2, charge -1; SMILES CC/C=C\C/C=C\C/C=C\C/C=C\C/C=C\CCCC(=O)[O-]
- reduced [NADPH--hemoprotein reductase]: GENERIC:11964; reactive part FMNH2 (CHEBI:57618)
- O2 [dioxygen]: CHEBI:15379; formula O2, charge 0; SMILES O=O
Right side:
- 11,12-epoxy-(5Z,8Z,14Z,17Z)-eicosatetraenoate [(5Z,8Z,14Z,17Z)-11,12-epoxyicosatetraenoate]: CHEBI:136441; formula C20H29O3, charge -1; SMILES CC/C=C\C/C=C\CC1OC1C/C=C\C/C=C\CCCC(=O)[O-]
- oxidized [NADPH--hemoprotein reductase]: GENERIC:11965; reactive part FMN (CHEBI:58210)
- H2O [water]: CHEBI:15377; formula H2O, charge 0; SMILES O
- H(+) [hydron]: CHEBI:15378; formula H, charge 1; SMILES [H+]
Reaction SMILES (left to right): CC/C=C\C/C=C\C/C=C\C/C=C\C/C=C\CCCC(=O)[O-].CC1=C(C)C=C2C(=C1)NC1=C(NC(=O)NC1=O)N2C[C@H](O)[C@H](O)[C@H](O)COP(=O)([O-])[O-].O=O>>CC/C=C\C/C=C\CC1OC1C/C=C\C/C=C\CCCC(=O)[O-].CC1=C(C)C=C2C(=C1)/N=C1/C(=O)[N-]C(=O)N=C1N2C[C@H](O)[C@H](O)[C@H](O)COP(=O)([O-])[O-].[H]O[H].[H+]
Status: approved, chemically balanced.

Enzymes curated in Swiss-Prot (5 proteins, 3 organisms):
- Homo sapiens (Human): CYP2C8, Cytochrome P450 2C8 (P10632; physiological direction left-to-right; experimental; PMID:15766564); CYP2C9, Cytochrome P450 2C9 (P11712; physiological direction left-to-right; experimental; PMID:15766564)
- Rattus norvegicus (Rat): Cyp2c11, Cytochrome P450 2C11 (P08683; physiological direction left-to-right; experimental; PMID:15766564); Cyp2c23, Cytochrome P450 2C23 (P24470; physiological direction left-to-right; experimental; PMID:15766564)
- Mus musculus (Mouse): Cyp2c23, Cytochrome P450 2C44 (E9Q5K4; physiological direction left-to-right; by similarity)

Literature: PMID:15766564

These participants make up RHEA:52172: (5Z,8Z,11Z,14Z,17Z)-eicosapentaenoate + reduced [NADPH--hemoprotein reductase] + O2 = 11,12-epoxy-(5Z,8Z,14Z,17Z)-eicosatetraenoate + oxidized [NADPH--hemoprotein reductase] + H2O + H(+)
